Organism: Homo sapiens
Source: miRTarBase
Content: experimentally tested microRNA to target interactions; genes are those of the organism named

Repressed targets with strong evidence (1):
- CCDC88A (coiled-coil and HOOK domain protein 88A): ChIP-seq, Flow, Microarray, qRT-PCR, Western blot; PMID 24861464

Weak evidence from HITS-CLIP, PMID 19536157 (17):
- SLC5A12 (solute carrier family 5 member 12)
- UTP15 (UTP15 small subunit processome component)
- AMOTL2 (angiomotin like 2)
- BACE2 (beta-secretase 2)
- OAF (out at first homolog)
- HMGCLL1 (3-hydroxy-3-methylglutaryl-CoA lyase like 1)
- NOAZFP (nucleolar atypical zinc finger)
- GRID1 (glutamate ionotropic receptor delta type subunit 1)
- MIA3 (MIA SH3 domain ER export factor 3)
- TNPO2 (transportin 2)
- NQO2 (N-ribosyldihydronicotinamide:quinone dehydrogenase 2)
- WIPF2 (WAS/WASL interacting protein family member 2)
- BDKRB2 (bradykinin receptor B2)
- SRGAP1 (SLIT-ROBO Rho GTPase activating protein 1)
- PALM2AKAP2 (PALM2 and AKAP2 fusion)
- FADS1 (fatty acid desaturase 1)
- TRIM67 (tripartite motif containing 67)

Weak evidence from HITS-CLIP, PMID 23313552 (7):
- ADCY9 (adenylate cyclase 9)
- FANCM (FA complementation group M)
- RREB1 (ras responsive element binding protein 1)
- SLC2A1 (solute carrier family 2 member 1)
- TBL1XR1 (TBL1X/Y related 1)
- WNK1 (WNK lysine deficient protein kinase 1)
- ZNF417 (zinc finger protein 417)

Weak evidence from HITS-CLIP, PMID 23824327 (22):
ATP6AP1L, FAM117B, HMOX1, HTR1F, KCNC3, MYO1F, PDZD2, PRKCD, PTBP3, RBM5, SELENON, SEMA3G, SLAMF1, SLC6A8, SRRM4, STK17B, STRIP2, TBPL1, VEGFB, ZBTB22, ZNF568, ZNF660

Weak evidence from HITS-CLIP, PMID 27418678 (1):
- DNAJC27 (DnaJ heat shock protein family (Hsp40) member C27)

Weak evidence from HITS-CLIP, PMID 28735896 (1):
- SLX4 (SLX4 structure-specific endonuclease subunit)

Weak evidence from PAR-CLIP, PMID 20371350 (1):
ROBO4

Weak evidence from PAR-CLIP, PMID 21572407 (2):
- RNF157 (ring finger protein 157)
- AURKA (aurora kinase A)

Weak evidence from PAR-CLIP, PMID 22012620 (3):
- STXBP4 (syntaxin binding protein 4)
- FKBP15 (FKBP prolyl isomerase family member 15)
- PLEKHO1 (pleckstrin homology domain containing O1)

Weak evidence from PAR-CLIP, PMID 22100165 (1):
- MRC1 (mannose receptor C-type 1)

Weak evidence from PAR-CLIP, PMID 22291592 (2):
GOT1, POLM

Weak evidence from PAR-CLIP, PMID 23446348 (6):
- CEP19 (centrosomal protein 19)
- CREBRF (CREB3 regulatory factor)
- LY6K (lymphocyte antigen 6 family member K)
- MCTS1 (MCTS1 re-initiation and release factor)
- SNAP47 (synaptosome associated protein 47)
- ZNRF2 (zinc and ring finger 2)

Weak evidence from PAR-CLIP, PMID 23592263 (4):
CSNK1E MSN PGAM4 SEPTIN8

Weak evidence from PAR-CLIP, PMID 24398324 (1):
POGZ

Weak evidence from PAR-CLIP, PMID 26701625 (6):
CAPN5, CSNK1D, HMX1, PGAM1, POLL, ZBED1

Weak evidence from PAR-CLIP, PMID 27292025 (3):
PRRC2C, TBC1D14, RPL41

microRNA: hsa-miR-4448
